de novo biosynthesis of pyrimidine deoxyribonucleotides
Organism: Saccharomyces cerevisiae S288C
Type: Gene Ontology causal activity model
Gene products: CDC21, CDC8, CPX-1102, CPX-1103, DUT1, URA6, YNK1

Steps, upstream to downstream:
1. ribonucleoside-diphosphate reductase activity, thioredoxin disulfide as acceptor, enabled by CPX-1102 [GO_REF:0000123]
   CDP(3-) + thioredoxin dithiol => water + dCDP(3-) + thioredoxin disulfide [GO_REF:0000123]
   occurs in: cytosol [GO_REF:0000123]
   part of: 'de novo' pyrimidine nucleobase biosynthetic process [GO_REF:0000123]
   provides input for step 6 (YNK1 nucleoside diphosphate kinase activity) [GO_REF:0000123]

2. ribonucleoside-diphosphate reductase activity, thioredoxin disulfide as acceptor, enabled by CPX-1102 [GO_REF:0000123]
   UDP(3-) + thioredoxin dithiol => water + dUDP(3-) + thioredoxin disulfide [GO_REF:0000123]
   occurs in: cytosol [GO_REF:0000123]
   part of: 'de novo' pyrimidine nucleobase biosynthetic process [GO_REF:0000123]
   provides input for step 13 (YNK1 nucleoside diphosphate kinase activity) [GO_REF:0000123]

3. ribonucleoside-diphosphate reductase activity, thioredoxin disulfide as acceptor, enabled by CPX-1103 [GO_REF:0000123]
   UDP(3-) + thioredoxin dithiol => dUDP(3-) + water + thioredoxin disulfide [GO_REF:0000123]
   occurs in: cytosol [GO_REF:0000123]
   part of: 'de novo' pyrimidine nucleobase biosynthetic process [GO_REF:0000123]
   provides input for step 13 (YNK1 nucleoside diphosphate kinase activity) [GO_REF:0000123]

4. ribonucleoside-diphosphate reductase activity, thioredoxin disulfide as acceptor, enabled by CPX-1103 [GO_REF:0000123]
   CDP(3-) + thioredoxin dithiol => dCDP(3-) + water + thioredoxin disulfide [GO_REF:0000123]
   occurs in: cytosol [GO_REF:0000123]
   part of: 'de novo' pyrimidine nucleobase biosynthetic process [GO_REF:0000123]
   provides input for step 6 (YNK1 nucleoside diphosphate kinase activity) [GO_REF:0000123]

5. obsolete (d)CMP kinase activity, enabled by URA6 [GO_REF:0000123]
   ATP(4-) + 2'-deoxycytosine 5'-monophosphate(2-) => ADP(3-) + dCDP(3-) [GO_REF:0000123]
   occurs in: cytosol [GO_REF:0000123]
   part of: 'de novo' pyrimidine nucleobase biosynthetic process [GO_REF:0000123]
   provides input for step 6 (YNK1 nucleoside diphosphate kinase activity) [GO_REF:0000123]

6. nucleoside diphosphate kinase activity, enabled by YNK1 [GO_REF:0000123]
   ATP(4-) + dCDP(3-) => ADP(3-) + dCTP(4-) [GO_REF:0000123]
   occurs in: cytosol [GO_REF:0000123]
   part of: 'de novo' pyrimidine nucleobase biosynthetic process [GO_REF:0000123]

7. dCTP deaminase activity
   water + hydron + dCTP(4-) => ammonium + dUTP(4-) [GO_REF:0000123]
   occurs in: cytosol [GO_REF:0000123]
   part of: 'de novo' pyrimidine nucleobase biosynthetic process [GO_REF:0000123]

8. dUTP diphosphatase activity, enabled by DUT1 [GO_REF:0000123]
   water + dUTP(4-) => hydron + dUMP(2-) + diphosphoric acid [GO_REF:0000123]
   occurs in: cytosol [GO_REF:0000123]
   part of: 'de novo' pyrimidine nucleobase biosynthetic process [GO_REF:0000123]
   provides input for step 9 (CDC21 thymidylate synthase activity) [GO_REF:0000123]

9. thymidylate synthase activity, enabled by CDC21 [GO_REF:0000123]
   5,10-methylenetetrahydrofolic acid + dUMP(2-) => dihydrofolate(2-) + dTMP(2-) [GO_REF:0000123]
   occurs in: cytosol [GO_REF:0000123]
   part of: 'de novo' pyrimidine nucleobase biosynthetic process [GO_REF:0000123]
   provides input for step 10 (CDC8 dTMP kinase activity) [GO_REF:0000123]

10. dTMP kinase activity, enabled by CDC8 [GO_REF:0000123]
   ATP(4-) + dTMP(2-) => ADP(3-) + dTDP(3-) [GO_REF:0000123]
   occurs in: cytosol [GO_REF:0000123]
   part of: 'de novo' pyrimidine nucleobase biosynthetic process [GO_REF:0000123]
   provides input for step 11 (YNK1 nucleoside diphosphate kinase activity) [GO_REF:0000123]

11. nucleoside diphosphate kinase activity, enabled by YNK1 [GO_REF:0000123]
   ATP(4-) + dTDP(3-) => dTTP(4-) + ADP(3-) [GO_REF:0000123]
   occurs in: cytosol [GO_REF:0000123]
   part of: 'de novo' pyrimidine nucleobase biosynthetic process [GO_REF:0000123]

12. deoxynucleoside phosphate kinase activity, ATP as phosphate donor, enabled by CDC8 [GO_REF:0000123]
   dUMP(2-) + ATP(4-) => ADP(3-) + dUDP(3-) [GO_REF:0000123]
   occurs in: cytosol [GO_REF:0000123]
   part of: 'de novo' pyrimidine nucleobase biosynthetic process [GO_REF:0000123]
   provides input for step 13 (YNK1 nucleoside diphosphate kinase activity) [GO_REF:0000123]

13. nucleoside diphosphate kinase activity, enabled by YNK1 [GO_REF:0000123]
   ATP(4-) + dUDP(3-) => ADP(3-) + dUTP(4-) [GO_REF:0000123]
   occurs in: cytosol [GO_REF:0000123]
   part of: 'de novo' pyrimidine nucleobase biosynthetic process [GO_REF:0000123]
   provides input for step 8 (DUT1 dUTP diphosphatase activity) [GO_REF:0000123]